Pentosan (cpd16320) in ModelSEED biochemistry

formula C5H5O5, charge -1, mass 145.0

KEGG C06016

Formed in:
- UDP-xylose <=> UDP + Pentosan (rxn11558)
- UDP-L-arabinose <=> UDP + Pentosan (rxn11566)